AAV-based Gene Therapy Prevents Neuropathology and Results in Normal Cognitive Development in the Hyperargininemic Mouse
AAV-based Gene Therapy Prevents Neuropathology and Results in Normal Cognitive Development in the Hyperargininemic Mouse. Eun K. Lee, et al. Gene Ther. 2013 Aug;20(8):785-796. PMC3679314, F10

The arginine metabolic pathway showing the relationship of arginine with the urea cycle and side reactions to amino acid biosynthesis, guanidino biosynthesis pathways, and the polyamine biosynthesis pathways. (ADC = arginine decarboxylase, AGMase = agmatinase, ODC = ornithine decarboxylase, OAT = ornithine aminotransferase, HG = hydrogenation, AS = argininosuccinate, AI = arginase I, AII = arginase II; AGAT = arginine:glycine amidinotransferase; Harg = homoarginine; GSA = guanidinosuccinic acid, GAA = guanidinoacetic acid, CT = creatine, CTN = creatinine, α-N-AA = α-N-acetylarginine, α-K-δ-GVA = α-K-δ-guanidinovaleric acid.
